# pla2g6, phospholipase A2, group VI (cytosolic, calcium-independent) (Danio rerio)

Lipid-related gene in the LIPID MAPS Proteome Database (LMP011750). Gene ID 406370. UniProt Q6NWY0.

Synonyms: zgc:77476; wu:fc06g09
Similarity: Contains 6 ANK repeats.
Similarity: Contains patatin domain.
GO process: lipid metabolic process (IEA)
Domains: Acyl transferase/acyl hydrolase/lysophospholipase; Ankyrin repeat; Ankyrin repeat-containing domain; Patatin/Phospholipase A2-related